Organism: Mus musculus
Source: CORUM 5.0

Subunits:
- Aipl1
- Pde6a

Complex: Aipl1-Pde6a complex